A mathematical model

18. 2.7.7.13-RXN_Cyto: GTP_Cyto + PROTON_Cyto + MANNOSE-1P_Cyto => PPI_Cyto + GDP-MANNOSE_Cyto
19. 2.7.7.60-RXN_Plas: CTP_Plas + 2-C-METHYL-D-ERYTHRITOL-4-PHOSPHATE_Plas + PROTON_Plas => PPI_Plas + 4-CYTIDINE-5-DIPHOSPHO-2-C_Plas
20. 2KG_Mito_tx: PROTON_Cyto + 2-KETOGLUTARATE_Cyto <=> PROTON_Mito + 2-KETOGLUTARATE_Mito
21. 2OXOGLUTARATEDEH-RXN_Mito: NAD_Mito + 2-KETOGLUTARATE_Mito + CO-A_Mito => CARBON-DIOXIDE_Mito + NADH_Mito + SUC-COA_Mito
22. 2PGADEHYDRAT-RXN_Mito: 2-PG_Mito <=> WATER + PHOSPHO-ENOL-PYRUVATE_Mito
23. 2PGADEHYDRAT-RXN_Plas: 2-PG_Plas <=> PHOSPHO-ENOL-PYRUVATE_Plas + WATER
24. 2TRANSKETO-RXN_Cyto: FRUCTOSE-6P_Cyto + GAP_Cyto <=> ERYTHROSE-4P_Cyto + XYLULOSE-5-PHOSPHATE_Cyto
25. 2TRANSKETO-RXN_Plas: FRUCTOSE-6P_Plas + GAP_Plas <=> ERYTHROSE-4P_Plas + XYLULOSE-5-PHOSPHATE_Plas
26. 3-DEHYDROQUINATE-DEHYDRATASE-RXN_Plas: DEHYDROQUINATE_Plas <=> WATER + 3-DEHYDRO-SHIKIMATE_Plas
27. 3-DEHYDROQUINATE-SYNTHASE-RXN_Plas: 3-DEOXY-D-ARABINO-HEPTULOSONATE-7-P_Plas <=> DEHYDROQUINATE_Plas + Pi_Plas
28. 3-ISOPROPYLMALDEHYDROG-RXN_Plas: 2-D-THREO-HYDROXY-3-CARBOXY-ISOCAPROATE_Plas + NADP_Plas <=> PROTON_Plas + CPD-7100_Plas + NADPH_Plas
29. 3-ISOPROPYLMALISOM-RXN_Plas: 3-CARBOXY-3-HYDROXY-ISOCAPROATE_Plas <=> WATER + CPD-9451_Plas
30. 325-BISPHOSPHATE-NUCLEOTIDASE-RXN_Plas: WATER + 3-5-ADP_Plas => AMP_Plas + Pi_Plas
31. 3PGAREARR-RXN_Mito: 2-PG_Mito <=> G3P_Mito
32. 3PGAREARR-RXN_Plas: G3P_Plas <=> 2-PG_Plas
33. 4-HYDROXYBUTYRATE-DEHYDROGENASE-RXN_Mito: NAD_Mito + 4-HYDROXY-BUTYRATE_Mito <=> PROTON_Mito + NADH_Mito + SUCC-S-ALD_Mito
34. 4-HYDROXYPHENYLPYRUVATE-DIOXYGENASE-RXN_Plas: OXYGEN-MOLECULE_Plas + P-HYDROXY-PHENYLPYRUVATE_Plas => HOMOGENTISATE_Plas + CARBON-DIOXIDE_Plas
35. 5-FORMYL-THF-CYCLO-LIGASE-RXN_Cyto: 5-FORMYL-THF_Cyto + ATP_Cyto => Pi_Cyto + ADP_Cyto + 5-10-METHENYL-THF_Cyto
36. 6.3.4.16-RXN_Mito: CARBON-DIOXIDE_Mito + AMMONIUM_Mito + WATER + 2 ATP_Mito => 3 PROTON_Mito + Pi_Mito + 2 ADP_Mito + CARBAMOYL-P_Mito
37. 6PFRUCTPHOS-RXN_Cyto: FRUCTOSE-6P_Cyto + ATP_Cyto => FRUCTOSE-16-DIPHOSPHATE_Cyto + PROTON_Cyto + ADP_Cyto
38. 6PFRUCTPHOS-RXN_Plas: FRUCTOSE-6P_Plas + ATP_Plas => PROTON_Plas + ADP_Plas + FRUCTOSE-16-DIPHOSPHATE_Plas
39. 6PGLUCONDEHYDROG-RXN-(NAD)_Cyto: NAD_Cyto + CPD-2961_Cyto => CARBON-DIOXIDE_Cyto + NADH_Cyto + RIBULOSE-5P_Cyto
40. 6PGLUCONDEHYDROG-RXN-(NADP)_Cyto: NADP_Cyto + CPD-2961_Cyto => NADPH_Cyto + CARBON-DIOXIDE_Cyto + RIBULOSE-5P_Cyto
41. 6PGLUCONOLACT-RXN_Cyto: WATER + D-6-P-GLUCONO-DELTA-LACTONE_Cyto => PROTON_Cyto + CPD-2961_Cyto
42. 6PGLUCONOLACT-RXN_Plas: WATER + D-6-P-GLUCONO-DELTA-LACTONE_Plas => PROTON_Plas + CPD-2961_Plas
43. ACETATE--COA-LIGASE-RXN_Cyto: ATP_Cyto + ACET_Cyto + CO-A_Cyto => AMP_Cyto + ACETYL-COA_Cyto + PPI_Cyto
44. ACETATE--COA-LIGASE-RXN_Plas: ATP_Plas + CO-A_Plas + ACET_Plas => PPI_Plas + ACETYL-COA_Plas + AMP_Plas
45. ACETATEKIN-RXN_Cyto: ACET_Cyto + ATP_Cyto => ADP_Cyto + ACETYL-P_Cyto
46. ACETOLACTREDUCTOISOM-RXN_Plas: NADP_Plas + DIOH-ISOVALERATE_Plas <=> PROTON_Plas + NADPH_Plas + 2-ACETO-LACTATE_Plas
47. ACETOLACTSYN-RXN_Cyto: 2 PYRUVATE_Cyto + PROTON_Cyto <=> 2-ACETO-LACTATE_Cyto + CARBON-DIOXIDE_Cyto
48. ACETOLACTSYN-RXN_Plas: PROTON_Plas + 2 PYRUVATE_Plas <=> CARBON-DIOXIDE_Plas + 2-ACETO-LACTATE_Plas
49. ACETOOHBUTREDUCTOISOM-RXN_Plas: PROTON_Plas + 2-ACETO-2-HYDROXY-BUTYRATE_Plas + NADPH_Plas => NADP_Plas + 1-KETO-2-METHYLVALERATE_Plas
50. ACETOOHBUTSYN-RXN_Plas: PYRUVATE_Plas + PROTON_Plas + 2-OXOBUTANOATE_Plas => CARBON-DIOXIDE_Plas + 2-ACETO-2-HYDROXY-BUTYRATE_Plas
51. ACETYL-COA-ACETYLTRANSFER-RXN_Cyto: 2 ACETYL-COA_Cyto <=> ACETOACETYL-COA_Cyto + CO-A_Cyto
52. ACETYL-COA-ACETYLTRANSFER-RXN_Plas: 2 ACETYL-COA_Plas <=> ACETOACETYL-COA_Plas + CO-A_Plas
53. ACETYLGLUTKIN-RXN_Plas: ACETYL-GLU_Plas + ATP_Plas => N-ACETYL-GLUTAMYL-P_Plas + ADP_Plas
54. ACETYLHOMOSER-CYS-RXN_Cyto: CPD-667_Cyto + HS_Cyto <=> ACET_Cyto + PROTON_Cyto + HOMO-CYS_Cyto
55. ACETYLORNDEACET-RXN_Plas: WATER + N-ALPHA-ACETYLORNITHINE_Plas <=> ACET_Plas + L-ORNITHINE_Plas
56. ACETYLORNTRANSAM-RXN_Plas: 2-KETOGLUTARATE_Plas + N-ALPHA-ACETYLORNITHINE_Plas <=> GLT_Plas + CPD-469_Plas
57. ACET_Cyto_tx: ACET_Cyto => x_ACET
58. ACET_Plas_tx: ACET_Cyto <=> ACET_Plas
59. ACONITATEDEHYDR-RXN_Mito: CIT_Mito <=> WATER + CIS-ACONITATE_Mito
60. ACONITATEHYDR-RXN_Mito: WATER + CIS-ACONITATE_Mito <=> THREO-DS-ISO-CITRATE_Mito
61. ACP-S-ACETYLTRANSFER-RXN_Plas: ACETYL-COA_Plas + ACP_Plas <=> ACETYL-ACP_Plas + CO-A_Plas
62. ACSERLY-RXN_Cyto: ACETYLSERINE_Cyto + HS_Cyto <=> ACET_Cyto + CYS_Cyto + PROTON_Cyto
63. ADCLY-RXN_Cyto: 4-AMINO-4-DEOXYCHORISMATE_Cyto <=> P-AMINO-BENZOATE_Cyto + PROTON_Cyto + PYRUVATE_Cyto
64. ADENOSINE-KINASE-RXN_Cyto: ADENOSINE_Cyto + ATP_Cyto => AMP_Cyto + PROTON_Cyto + ADP_Cyto
65. ADENOSYL-HOMO-CYS_Plas_tx: S-ADENOSYLMETHIONINE_Plas + ADENOSYL-HOMO-CYS_Cyto <=> ADENOSYL-HOMO-CYS_Plas + S-ADENOSYLMETHIONINE_Cyto
66. ADENOSYLHOMOCYSTEINASE-RXN_Cyto: WATER + ADENOSYL-HOMO-CYS_Cyto <=> ADENOSINE_Cyto + HOMO-CYS_Cyto
67. ADENYL-KIN-RXN_Cyto: AMP_Cyto + ATP_Cyto => 2 ADP_Cyto
68. ADENYL-KIN-RXN_Mito: AMP_Mito + ATP_Mito => 2 ADP_Mito
69. ADENYL-KIN-RXN_Plas: AMP_Plas + ATP_Plas => 2 ADP_Plas
70. ADENYLOSUCCINATE-SYNTHASE-RXN_Cyto: L-ASPARTATE_Cyto + IMP_Cyto + GTP_Cyto => Pi_Cyto + GDP_Cyto + 2 PROTON_Cyto + ADENYLOSUCC_Cyto
71. ADENYLYLSULFKIN-RXN_Plas: APS_Plas + ATP_Plas => PAPS_Plas + ADP_Plas + PROTON_Plas
72. ADPREDUCT-RXN_Cyto: WATER + Ox-Thioredoxin_Cyto + DADP_Cyto <=> ADP_Cyto + Red-Thioredoxin_Cyto
73. AICARSYN-RXN_Cyto: P-RIBOSYL-4-SUCCCARB-AMINOIMIDAZOLE_Cyto <=> FUM_Cyto + AICAR_Cyto
74. AICARTRANSFORM-RXN_Cyto: AICAR_Cyto + 10-FORMYL-THF_Cyto <=> PHOSPHORIBOSYL-FORMAMIDO-CARBOXAMIDE_Cyto + THF_Cyto
75. AIRCARBOXY-RXN_Cyto: CARBON-DIOXIDE_Cyto + 5-PHOSPHORIBOSYL-5-AMINOIMIDAZOLE_Cyto => 2 PROTON_Cyto + PHOSPHORIBOSYL-CARBOXY-AMINOIMIDAZOLE_Cyto
76. AIRS-RXN_Cyto: ATP_Cyto + 5-PHOSPHORIBOSYL-N-FORMYLGLYCINEAMIDINE_Cyto => Pi_Cyto + PROTON_Cyto + ADP_Cyto + 5-PHOSPHORIBOSYL-5-AMINOIMIDAZOLE_Cyto
77. ALANINE--GLYOXYLATE-AMINOTRANSFERASE-RXN_Mito: L-ALPHA-ALANINE_Mito + GLYOX_Mito => GLY_Mito + PYRUVATE_Mito
78. ALANINE-AMINOTRANSFERASE-RXN_Cyto: L-ALPHA-ALANINE_Cyto + 2-KETOGLUTARATE_Cyto <=> PYRUVATE_Cyto + GLT_Cyto
79. ALANINE-AMINOTRANSFERASE-RXN_Mito: L-ALPHA-ALANINE_Mito + 2-KETOGLUTARATE_Mito <=> GLT_Mito + PYRUVATE_Mito
80. ALANINE-AMINOTRANSFERASE-RXN_Plas: L-ALPHA-ALANINE_Plas + 2-KETOGLUTARATE_Plas <=> PYRUVATE_Plas + GLT_Plas
81. ALCOHOL-DEHYDROG-RXN_Cyto: NAD_Cyto + ETOH_Cyto <=> ACETALD_Cyto + NADH_Cyto + PROTON_Cyto
82. ALCOHOL-DEHYDROG-RXN_Mito: NAD_Mito + ETOH_Mito <=> PROTON_Mito + NADH_Mito + ACETALD_Mito
83. ALCOHOL-DEHYDROG-RXN_Plas: ETOH_Plas + NADP_Plas <=> PROTON_Plas + NADPH_Plas + ACETALD_Plas
84. ALPHA-TOCOPHEROL_Plas_tx: ALPHA-TOCOPHEROL_Cyto <=> ALPHA-TOCOPHEROL_Plas
85. ALPHA-TOCOPHEROL_bm_tx: x_TOCOPHEROL <=> ALPHA-TOCOPHEROL_Cyto
86. AMPSYN-RXN_Cyto: ADENYLOSUCC_Cyto <=> FUM_Cyto + AMP_Cyto
87. AMP_bm_tx: x_AMP <=> AMP_Cyto
88. ANTHRANSYN-RXN_Cyto: CHORISMATE_Cyto + GLN_Cyto <=> ANTHRANILATE_Cyto + GLT_Cyto + PROTON_Cyto + PYRUVATE_Cyto
89. AOX_Mito: 0.5 OXYGEN-MOLECULE_Mito + UBIQUINOL_Mito => WATER + UBIQUINONE_Mito
90. ARGINASE-RXN_Cyto: WATER + ARG_Cyto <=> L-ORNITHINE_Cyto + UREA_Cyto
91. ARGSUCCINLYA-RXN_Cyto: L-ARGININO-SUCCINATE_Cyto <=> FUM_Cyto + ARG_Cyto
92. ARGSUCCINSYN-RXN_Cyto: L-ASPARTATE_Cyto + ATP_Cyto + L-CITRULLINE_Cyto => PROTON_Cyto + L-ARGININO-SUCCINATE_Cyto + AMP_Cyto + PPI_Cyto
93. ARG_bm_tx: x_ARG <=> ARG_Cyto
94. ASCORBATE_bm_tx: x_ASCORBATE <=> ASCORBATE_Cyto
95. ASNSYNA-RXN_Cyto: L-ASPARTATE_Cyto + ATP_Cyto + AMMONIUM_Cyto => PROTON_Cyto + AMP_Cyto + ASN_Cyto + PPI_Cyto
96. ASNSYNB-RXN_Cyto: L-ASPARTATE_Cyto + ATP_Cyto + WATER + GLN_Cyto => PROTON_Cyto + GLT_Cyto + AMP_Cyto + ASN_Cyto + PPI_Cyto
97. ASN_bm_tx: x_ASN <=> ASN_Cyto
98. ASPAMINOTRANS-RXN_Cyto: OXALACETIC_ACID_Cyto + GLT_Cyto <=> L-ASPARTATE_Cyto + 2-KETOGLUTARATE_Cyto
99. ASPAMINOTRANS-RXN_Mito: OXALACETIC_ACID_Mito + GLT_Mito <=> L-ASPARTATE_Mito + 2-KETOGLUTARATE_Mito
100. ASPARAGHYD-RXN_Cyto: WATER + ASN_Cyto => AMMONIUM_Cyto + L-ASPARTATE_Cyto
101. ASPARTATE-SEMIALDEHYDE-DEHYDROGENASE-RXN_Cyto: NADPH_Cyto + PROTON_Cyto + L-BETA-ASPARTYL-P_Cyto <=> Pi_Cyto + NADP_Cyto + L-ASPARTATE-SEMIALDEHYDE_Cyto
102. ASPARTATEKIN-RXN_Cyto: L-ASPARTATE_Cyto + ATP_Cyto => ADP_Cyto + L-BETA-ASPARTYL-P_Cyto
103. ASPCARBTRANS-RXN_Cyto: L-ASPARTATE_Cyto + CARBAMOYL-P_Cyto <=> Pi_Cyto + CARBAMYUL-L-ASPARTATE_Cyto + PROTON_Cyto
104. ATP-CITRATE-PRO-S--LYASE-RXN_Cyto: CIT_Cyto + ATP_Cyto + CO-A_Cyto => Pi_Cyto + ADP_Cyto + OXALACETIC_ACID_Cyto + ACETYL-COA_Cyto
105. ATPPHOSPHORIBOSYLTRANS-RXN_Cyto: ATP_Cyto + PRPP_Cyto + PROTON_Cyto => PHOSPHORIBOSYL-ATP_Cyto + PPI_Cyto
106. ATP_ADP_Mito_tx: ADP_Mito + ATP_Cyto <=> ADP_Cyto + ATP_Mito
107. ATP_ADP_Plas_tx: ADP_Plas + ATP_Cyto <=> ADP_Cyto + ATP_Plas
108. ATP_AMP_Mito_tx: AMP_Mito + ATP_Cyto <=> AMP_Cyto + ATP_Mito
109. ATP_bm_tx: x_ATP <=> ATP_Cyto
110. ATPase_Cyto: ATP_Cyto + WATER => Pi_Cyto + x_work + PROTON_Cyto + ADP_Cyto
111. BRANCHED-CHAINAMINOTRANSFERILEU-RXN_Plas: ILE_Plas + 2-KETOGLUTARATE_Plas <=> 2-KETO-3-METHYL-VALERATE_Plas + GLT_Plas
112. BRANCHED-CHAINAMINOTRANSFERLEU-RXN_Plas: 2-KETOGLUTARATE_Plas + LEU_Plas <=> 2K-4CH3-PENTANOATE_Plas + GLT_Plas
113. BRANCHED-CHAINAMINOTRANSFERVAL-RXN_Plas: 2-KETOGLUTARATE_Plas + VAL_Plas <=> 2-KETO-ISOVALERATE_Plas + GLT_Plas
114. CARBAMOYL-P_Mito_tx: CARBAMOYL-P_Cyto <=> CARBAMOYL-P_Mito
115. CARBPSYN-RXN_Cyto: 2 ATP_Cyto + GLN_Cyto + WATER + HCO3_Cyto => Pi_Cyto + GLT_Cyto + 2 PROTON_Cyto + CARBAMOYL-P_Cyto + 2 ADP_Cyto
116. CAROTENE_Plas_tx: CPD1F-129_Cyto <=> CPD1F-129_Plas
117. CAROTENE_bm_tx: x_CAROTENE <=> CPD1F-129_Cyto
118. CATAL-RXN_Pero: 2 HYDROGEN-PEROXIDE_Pero => 2 WATER + OXYGEN-MOLECULE_Pero
119. CDPREDUCT-RXN_Cyto: Red-Thioredoxin_Cyto + CDP_Cyto => WATER + DCDP_Cyto + Ox-Thioredoxin_Cyto
120. CHLOROPHYLL-A_Plas_tx: CHLOROPHYLL-A_Cyto <=> CHLOROPHYLL-A_Plas
121. CHLOROPHYLL-A_bm_tx: x_CHLOROPHYLL-A <=> CHLOROPHYLL-A_Cyto
122. CHORISMATE-SYNTHASE-RXN_Plas: 3-ENOLPYRUVYL-SHIKIMATE-5P_Plas <=> CHORISMATE_Plas + Pi_Plas
123. CHORISMATEMUT-RXN_Plas: CHORISMATE_Plas <=> PREPHENATE_Plas
124. CHORISMATE_Plas_tx: CHORISMATE_Cyto <=> CHORISMATE_Plas
125. CITRULLINE_Mito_tx: L-CITRULLINE_Cyto <=> L-CITRULLINE_Mito
126. CITSYN-RXN_Mito: WATER + OXALACETIC_ACID_Mito + ACETYL-COA_Mito => PROTON_Mito + CIT_Mito + CO-A_Mito
127. CIT_Mito_tx: SUC_Mito + CIT_Cyto <=> SUC_Cyto + CIT_Mito
128. CMP_Plas_tx: CMP_Cyto <=> CMP_Plas
129. CMP_bm_tx: x_CMP <=> CMP_Cyto
130. CO2_Cyto_tx: x_CARBON-DIOXIDE <=> CARBON-DIOXIDE_Cyto
131. CO2_Mito_tx: CARBON-DIOXIDE_Cyto <=> CARBON-DIOXIDE_Mito
132. CO2_Pero_tx: CARBON-DIOXIDE_Cyto <=> CARBON-DIOXIDE_Pero
133. CO2_Plas_tx: CARBON-DIOXIDE_Cyto <=> CARBON-DIOXIDE_Plas
134. CPD-2961_Mito_tx: CPD-2961_Cyto <=> CPD-2961_Mito
135. CTPSYN-RXN_Cyto: ATP_Cyto + GLN_Cyto + WATER + UTP_Cyto => Pi_Cyto + GLT_Cyto + 2 PROTON_Cyto + ADP_Cyto + CTP_Cyto
136. CTP_Plas_tx: CTP_Cyto <=> CTP_Plas
137. CTP_bm_tx: x_CTP <=> CTP_Cyto
138. CYS_bm_tx: x_CYS <=> CYS_Cyto
139. ChSynth_Cyto: WATER + UDP-GLUCOSE_Cyto => PROTON_Cyto + Chrysolaminaran_Cyto + UDP_Cyto
140. Chase_Cyto: ATP_Cyto + Chrysolaminaran_Cyto + WATER => Pi_Cyto + GLC_Cyto + PROTON_Cyto + ADP_Cyto
141. Chrysolaminaran_bm_tx: x_Chrysolaminaran <=> Chrysolaminaran_Cyto
142. Complex_III_Mito: 2 PROTON_Mito + 2 Cytochromes-C-Oxidized_Mito + UBIQUINOL_Mito => 4 Pumped_PROTON_Mito + 2 Cytochromes-C-Reduced_Mito + UBIQUINONE_Mito
143. Complex_II_Mito: UBIQUINONE_Mito + SUC_Mito => FUM_Mito + UBIQUINOL_Mito
144. Complex_IV_Mito: 8 PROTON_Mito + OXYGEN-MOLECULE_Mito + 4 Cytochromes-C-Reduced_Mito => 4 Cytochromes-C-Oxidized_Mito + 4 Pumped_PROTON_Mito + 2 WATER
145. Complex_I_Mito: 5 PROTON_Mito + NADH_Mito + UBIQUINONE_Mito => 4 Pumped_PROTON_Mito + NAD_Mito + UBIQUINOL_Mito
146. Complex_V_Mito: Pi_Mito + 4 Pumped_PROTON_Mito + ADP_Mito => 3 PROTON_Mito + WATER + ATP_Mito
147. DADPKIN-RXN_Cyto: DADP_Cyto + ATP_Cyto => ADP_Cyto + DATP_Cyto
148. DAHPSYN-RXN_Plas: PHOSPHO-ENOL-PYRUVATE_Plas + WATER + ERYTHROSE-4P_Plas <=> 3-DEOXY-D-ARABINO-HEPTULOSONATE-7-P_Plas + Pi_Plas
149. DAMP_bm_tx: x_DAMP <=> DAMP_Cyto
150. DATP_bm_tx: x_DATP <=> DATP_Cyto
151. DCMP-DEAMINASE-RXN_Cyto: WATER + DCMP_Cyto + PROTON_Cyto => AMMONIUM_Cyto + DUMP_Cyto
152. DCMP_bm_tx: x_DCMP <=> DCMP_Cyto
153. DGDPKIN-RXN_Cyto: DGDP_Cyto + ATP_Cyto => ADP_Cyto + DGTP_Cyto
154. DGMP_bm_tx: x_DGMP <=> DGMP_Cyto
155. DGTP_bm_tx: x_DGTP <=> DGTP_Cyto
156. DHAP_Plas_tx: DIHYDROXY-ACETONE-PHOSPHATE_Cyto + Pi_Plas <=> Pi_Cyto + DIHYDROXY-ACETONE-PHOSPHATE_Plas
157. DIAMINOPIMDECARB-RXN_Cyto: MESO-DIAMINOPIMELATE_Cyto + PROTON_Cyto => CARBON-DIOXIDE_Cyto + LYS_Cyto
158. DIAMINOPIMDECARB-RXN_Plas: PROTON_Plas + MESO-DIAMINOPIMELATE_Plas => CARBON-DIOXIDE_Plas + LYS_Plas
159. DIAMINOPIMEPIM-RXN_Cyto: LL-DIAMINOPIMELATE_Cyto <=> MESO-DIAMINOPIMELATE_Cyto
160. DIHYDLIPACETRANS-RXN_Mito: ACETYL-COA_Mito + DIHYDROLIPOAMIDE_Mito <=> S-ACETYLDIHYDROLIPOAMIDE_Mito + CO-A_Mito
161. DIHYDLIPOXN-RXN_Mito: NAD_Mito + DIHYDROLIPOAMIDE_Mito <=> PROTON_Mito + NADH_Mito + LIPOAMIDE_Mito
162. DIHYDRODIPICSYN-RXN_Cyto: L-ASPARTATE-SEMIALDEHYDE_Cyto + PYRUVATE_Cyto => PROTON_Cyto + 2 WATER + 2-3-DIHYDRODIPICOLINATE_Cyto
163. DIHYDROFOLATEREDUCT-RXN_Cyto: NADPH_Cyto + PROTON_Cyto + DIHYDROFOLATE_Cyto => THF_Cyto + NADP_Cyto
164. DIHYDROFOLATEREDUCT-RXN_Mito: PROTON_Mito + DIHYDROFOLATE_Mito + NADPH_Mito => THF_Mito + NADP_Mito
165. DIHYDROFOLATEREDUCT-RXN_Plas: PROTON_Plas + DIHYDROFOLATE_Plas + NADPH_Plas => THF_Plas + NADP_Plas
166. DIHYDROFOLATESYNTH-RXN_Cyto: ATP_Cyto + GLT_Cyto + 7-8-DIHYDROPTEROATE_Cyto => Pi_Cyto + PROTON_Cyto + DIHYDROFOLATE_Cyto + ADP_Cyto
167. DIHYDRONEOPTERIN-MONO-P-DEPHOS-RXN_Cyto: WATER + DIHYDRONEOPTERIN-P_Cyto => DIHYDRO-NEO-PTERIN_Cyto + Pi_Cyto
168. DIHYDROOROT-RXN_Cyto: WATER + DI-H-OROTATE_Cyto <=> CARBAMYUL-L-ASPARTATE_Cyto + PROTON_Cyto
169. DIHYDROOROTATE-DEHYDROGENASE-RXN_Cyto: DI-H-OROTATE_Cyto + PLASTOQUINONE_Cyto <=> OROTATE_Cyto + PLASTOQUINOL_Cyto
170. DIHYDROOROTOX-RXN_Cyto: DI-H-OROTATE_Cyto + OXYGEN-MOLECULE_Cyto <=> OROTATE_Cyto + HYDROGEN-PEROXIDE_Cyto
171. DIHYDROPICRED-RXN-(NAD)_Cyto: NADH_Cyto + PROTON_Cyto + 2-3-DIHYDRODIPICOLINATE_Cyto => NAD_Cyto + DELTA1-PIPERIDEINE-2-6-DICARBOXYLATE_Cyto
172. DIHYDROPICRED-RXN-(NADP)_Cyto: NADPH_Cyto + PROTON_Cyto + 2-3-DIHYDRODIPICOLINATE_Cyto => NADP_Cyto + DELTA1-PIPERIDEINE-2-6-DICARBOXYLATE_Cyto
173. DIHYDROXYISOVALDEHYDRAT-RXN_Plas: DIOH-ISOVALERATE_Plas => WATER + 2-KETO-ISOVALERATE_Plas
174. DIHYDROXYMETVALDEHYDRAT-RXN_Plas: 1-KETO-2-METHYLVALERATE_Plas => WATER + 2-KETO-3-METHYL-VALERATE_Plas
175. DIOHBUTANONEPSYN-RXN_Cyto: RIBULOSE-5P_Cyto => FORMATE_Cyto + PROTON_Cyto + DIHYDROXY-BUTANONE-P_Cyto
176. DIPHOSPHOMEVALONTE-DECARBOXYLASE-RXN_Plas: CPD-641_Plas + ATP_Plas => CARBON-DIOXIDE_Plas + DELTA3-ISOPENTENYL-PP_Plas + ADP_Plas + Pi_Plas
177. DLACTDEHYDROGNAD-RXN_Cyto: PYRUVATE_Cyto + NADH_Cyto + PROTON_Cyto => NAD_Cyto + D-LACTATE_Cyto
178. DTMPKI-RXN_Cyto: TMP_Cyto + ATP_Cyto => TDP_Cyto + ADP_Cyto
179. DUDPKIN-RXN_Cyto: DUDP_Cyto + ATP_Cyto => DUTP_Cyto + ADP_Cyto
180. DUTP-PYROP-RXN_Cyto: WATER + DUTP_Cyto => PPI_Cyto + DUMP_Cyto + PROTON_Cyto
181. DXPREDISOM-RXN_Plas: NADP_Plas + 2-C-METHYL-D-ERYTHRITOL-4-PHOSPHATE_Plas <=> PROTON_Plas + NADPH_Plas + DEOXYXYLULOSE-5P_Plas
182. DXS-RXN_Plas: PROTON_Plas + PYRUVATE_Plas + GAP_Plas => CARBON-DIOXIDE_Plas + DEOXYXYLULOSE-5P_Plas
183. ERYTHROSE-4P_Plas_tx: ERYTHROSE-4P_Cyto + Pi_Plas <=> Pi_Cyto + ERYTHROSE-4P_Plas
184. F16ALDOLASE-RXN_Cyto: GAP_Cyto + DIHYDROXY-ACETONE-PHOSPHATE_Cyto <=> FRUCTOSE-16-DIPHOSPHATE_Cyto
185. F16ALDOLASE-RXN_Plas: DIHYDROXY-ACETONE-PHOSPHATE_Plas + GAP_Plas <=> FRUCTOSE-16-DIPHOSPHATE_Plas
186. F16BDEPHOS-RXN_Cyto: WATER + FRUCTOSE-16-DIPHOSPHATE_Cyto => Pi_Cyto + FRUCTOSE-6P_Cyto
187. F16BDEPHOS-RXN_Plas: WATER + FRUCTOSE-16-DIPHOSPHATE_Plas => FRUCTOSE-6P_Plas + Pi_Plas
188. FADSYN-RXN_Cyto: FMN_Cyto + PROTON_Cyto + ATP_Cyto => FAD_Cyto + PPI_Cyto
189. FARNESYLTRANSTRANSFERASE-RXN_Plas: FARNESYL-PP_Plas + DELTA3-ISOPENTENYL-PP_Plas => PPI_Plas + GERANYLGERANYL-PP_Plas
190. FERREDOXIN--NITRITE-REDUCTASE-RXN_Plas: 8 PROTON_Plas + NITRITE_Plas + 6 Reduced-ferredoxins_Plas => AMMONIUM_Plas + 2 WATER + 6 Oxidized-ferredoxins_Plas
191. FGAMSYN-RXN_Cyto: 5-P-RIBOSYL-N-FORMYLGLYCINEAMIDE_Cyto + ATP_Cyto + WATER + GLN_Cyto => Pi_Cyto + 5-PHOSPHORIBOSYL-N-FORMYLGLYCINEAMIDINE_Cyto + GLT_Cyto + PROTON_Cyto + ADP_Cyto
192. FLAVONADPREDUCT-RXN_Plas: PROTON_Plas + Oxidized-flavodoxins_Plas + NADPH_Plas <=> Reduced-flavodoxins_Plas + NADP_Plas
193. FORMATETHFLIG-RXN_Cyto: FORMATE_Cyto + THF_Cyto + ATP_Cyto => Pi_Cyto + 10-FORMYL-THF_Cyto + ADP_Cyto
194. FPPSYN-RXN_Plas: DELTA3-ISOPENTENYL-PP_Plas + GERANYL-PP_Plas <=> PPI_Plas + FARNESYL-PP_Plas
195. FUMHYDR-RXN_Mito: WATER + FUM_Mito <=> MAL_Mito
196. FUM_Mito_tx: FUM_Cyto + 2 PROTON_Cyto <=> 2 PROTON_Mito + FUM_Mito
197. G3P_Plas_tx: G3P_Cyto + Pi_Plas <=> Pi_Cyto + G3P_Plas
198. GABATRANSAM-RXN_Mito: 4-AMINO-BUTYRATE_Mito + 2-KETOGLUTARATE_Mito <=> SUCC-S-ALD_Mito + GLT_Mito
199. GALACTONOLACTONE-DEHYDROGENASE-RXN_Cyto: CPD-330_Cyto + 2 NAD_Cyto => ASCORBATE_Cyto + 2 NADH_Cyto + PROTON_Cyto
200. GAPOXNPHOSPHN-RXN_Cyto: PROTON_Cyto + DPG_Cyto + NADH_Cyto <=> Pi_Cyto + GAP_Cyto + NAD_Cyto
201. GAPOXNPHOSPHN-RXN_Mito: PROTON_Mito + NADH_Mito + DPG_Mito <=> Pi_Mito + NAD_Mito + GAP_Mito
202. GAPOXNPHOSPHN-RXN_Plas: PROTON_Plas + DPG_Plas + NADPH_Plas <=> Pi_Plas + NADP_Plas + GAP_Plas
203. GAP_Plas_tx: GAP_Cyto + Pi_Plas <=> Pi_Cyto + GAP_Plas
204. GART-RXN_Cyto: 5-PHOSPHO-RIBOSYL-GLYCINEAMIDE_Cyto + 10-FORMYL-THF_Cyto <=> 5-P-RIBOSYL-N-FORMYLGLYCINEAMIDE_Cyto + THF_Cyto + PROTON_Cyto
205. GCVMULTI-RXN_Cyto: THF_Cyto + GLY_Cyto + NAD_Cyto <=> CARBON-DIOXIDE_Cyto + METHYLENE-THF_Cyto + AMMONIUM_Cyto + NADH_Cyto
206. GCVMULTI-RXN_Mito: THF_Mito + NAD_Mito + GLY_Mito <=> CARBON-DIOXIDE_Mito + NADH_Mito + AMMONIUM_Mito + METHYLENE-THF_Mito
207. GDPKIN-RXN_Cyto: GDP_Cyto + ATP_Cyto => GTP_Cyto + ADP_Cyto
208. GDPREDUCT-RXN_Cyto: GDP_Cyto + Red-Thioredoxin_Cyto => WATER + Ox-Thioredoxin_Cyto + DGDP_Cyto
209. GLC-6-P_Plas_tx: GLC-6-P_Cyto + Pi_Plas <=> Pi_Cyto + GLC-6-P_Plas
210. GLN_Mito_tx: GLN_Cyto <=> GLN_Mito
211. GLN_Plas_tx: GLN_Cyto <=> GLN_Plas
212. GLN_bm_tx: x_GLN <=> GLN_Cyto
213. GLT_Mito_tx: GLT_Cyto <=> GLT_Mito
214. GLT_Plas_tx: GLT_Cyto <=> GLT_Plas
215. GLT_bm_tx: x_GLT <=> GLT_Cyto
216. GLU6PDEHYDROG-RXN_Cyto: NADP_Cyto + GLC-6-P_Cyto => NADPH_Cyto + PROTON_Cyto + D-6-P-GLUCONO-DELTA-LACTONE_Cyto
217. GLUC1PURIDYLTRANS-RXN_Cyto: PROTON_Cyto + UTP_Cyto + GLC-1-P_Cyto <=> UDP-GLUCOSE_Cyto + PPI_Cyto
218. GLUCOKIN-RXN_Cyto: GLC_Cyto + ATP_Cyto => PROTON_Cyto + GLC-6-P_Cyto + ADP_Cyto
219. GLUTAMATE-DEHYDROGENASE-RXN_Cyto: NAD_Cyto + GLT_Cyto + WATER <=> PROTON_Cyto + AMMONIUM_Cyto + 2-KETOGLUTARATE_Cyto + NADH_Cyto
220. GLUTAMATE-DEHYDROGENASE-RXN_Mito: GLT_Mito + NAD_Mito + WATER <=> PROTON_Mito + NADH_Mito + AMMONIUM_Mito + 2-KETOGLUTARATE_Mito
221. GLUTAMATE-SYNTHASE-FERREDOXIN-RXN_Cyto: GLN_Cyto + 2 PROTON_Cyto + 2-KETOGLUTARATE_Cyto + 2 Reduced-ferredoxins_Cyto => 2 GLT_Cyto + 2 Oxidized-ferredoxins_Cyto
222. GLUTAMATE-SYNTHASE-FERREDOXIN-RXN_Plas: 2 PROTON_Plas + 2-KETOGLUTARATE_Plas + GLN_Plas + 2 Reduced-ferredoxins_Plas => 2 Oxidized-ferredoxins_Plas + 2 GLT_Plas
223. GLUTAMATESYN-RXN_Cyto: 2-KETOGLUTARATE_Cyto + NADPH_Cyto + PROTON_Cyto + GLN_Cyto => NADP_Cyto + 2 GLT_Cyto
224. GLUTAMATESYN-RXN_Mito: PROTON_Mito + GLN_Mito + 2-KETOGLUTARATE_Mito + NADPH_Mito => NADP_Mito + 2 GLT_Mito
225. GLUTAMATESYN-RXN_Plas: PROTON_Plas + 2-KETOGLUTARATE_Plas + NADPH_Plas + GLN_Plas => 2 GLT_Plas + NADP_Plas
226. GLUTAMIDOTRANS-RXN_Cyto: PHOSPHORIBULOSYL-FORMIMINO-AICAR-P_Cyto + GLN_Cyto => AICAR_Cyto + D-ERYTHRO-IMIDAZOLE-GLYCEROL-P_Cyto + GLT_Cyto + PROTON_Cyto
227. GLUTAMINESYN-RXN_Mito: GLT_Mito + AMMONIUM_Mito + ATP_Mito => PROTON_Mito + Pi_Mito + GLN_Mito + ADP_Mito
228. GLUTAMINESYN-RXN_Plas: ATP_Plas + AMMONIUM_Plas + GLT_Plas => PROTON_Plas + GLN_Plas + ADP_Plas + Pi_Plas
229. GLUTATHIONE-REDUCT-NADPH-RXN_Plas: PROTON_Plas + NADPH_Plas + OXIDIZED-GLUTATHIONE_Plas => NADP_Plas + 2 GLUTATHIONE_Plas
230. GLUTDECARBOX-RXN_Mito: PROTON_Mito + GLT_Mito => 4-AMINO-BUTYRATE_Mito + CARBON-DIOXIDE_Mito
231. GLUTDEHYD-RXN_Cyto: NADP_Cyto + GLT_Cyto + WATER <=> NADPH_Cyto + PROTON_Cyto + AMMONIUM_Cyto + 2-KETOGLUTARATE_Cyto
232. GLUTDEHYD-RXN_Mito: NADP_Mito + GLT_Mito + WATER <=> PROTON_Mito + 2-KETOGLUTARATE_Mito + AMMONIUM_Mito + NADPH_Mito
233. GLUTDEHYD-RXN_Plas: WATER + GLT_Plas + NADP_Plas <=> PROTON_Plas + 2-KETOGLUTARATE_Plas + NADPH_Plas + AMMONIUM_Plas
234. GLUTKIN-RXN_Mito: GLT_Mito + ATP_Mito => L-GLUTAMATE-5-P_Mito + ADP_Mito
235. GLUTRNAREDUCT-RXN_Plas: 2 PROTON_Plas + NADPH_Plas + GLT_Plas => GLUTAMATE-1-SEMIALDEHYDE_Plas + WATER + NADP_Plas
236. GLY3KIN-RXN_Mito: GLYCERATE_Mito + ATP_Mito => PROTON_Mito + G3P_Mito + ADP_Mito
237. GLYCERATE-DEHYDROGENASE-RXN_Mito: PROTON_Mito + NADH_Mito + OH-PYR_Mito => GLYCERATE_Mito + NAD_Mito
238. GLYCEROL-KIN-RXN_Cyto: GLYCEROL_Cyto + ATP_Cyto <=> ADP_Cyto + PROTON_Cyto + GLYCEROL-3P_Cyto
239. GLYCEROL_Cyto_tx: ATP_Cyto + x_GLYCEROL + WATER => Pi_Cyto + GLYCEROL_Cyto + PROTON_Cyto + ADP_Cyto
240. GLYCINE-AMINOTRANSFERASE-RXN_Cyto: GLYOX_Cyto + GLT_Cyto => GLY_Cyto + 2-KETOGLUTARATE_Cyto
241. GLYCINE-AMINOTRANSFERASE-RXN_Mito: GLT_Mito + GLYOX_Mito => GLY_Mito + 2-KETOGLUTARATE_Mito
242. GLYCINE-AMINOTRANSFERASE-RXN_Plas: GLYOX_Plas + GLT_Plas => 2-KETOGLUTARATE_Plas + GLY_Plas
243. GLYCOLALD-DEHYDROG-RXN_Mito: NAD_Mito + WATER + GLYCOLALDEHYDE_Mito <=> 2 PROTON_Mito + GLYCOLLATE_Mito + NADH_Mito
244. GLYCOLALDEHYDE_Mito_tx: GLYCOLALDEHYDE_Cyto <=> GLYCOLALDEHYDE_Mito
245. GLYCOLATEDEHYDRO-RXN_Cyto: NAD_Cyto + GLYCOLLATE_Cyto => NADH_Cyto + GLYOX_Cyto + PROTON_Cyto
246. GLYCOLLATE_Cyto_tx: GLYCOLLATE_Cyto => x_GLYCOLLATE
247. GLYCOLLATE_Mito_tx: GLYCOLLATE_Cyto <=> GLYCOLLATE_Mito
248. GLYCOLLATE_Pero_tx: GLYCOLLATE_Cyto <=> GLYCOLLATE_Pero
249. GLYCOLLATE_Plas_tx: GLYCOLLATE_Cyto <=> GLYCOLLATE_Plas
250. GLYOHMETRANS-RXN_Cyto: WATER + GLY_Cyto + METHYLENE-THF_Cyto <=> THF_Cyto + SER_Cyto
251. GLYOHMETRANS-RXN_Mito: WATER + METHYLENE-THF_Mito + GLY_Mito <=> THF_Mito + SER_Mito
252. GLYOHMETRANS-RXN_Plas: WATER + METHYLENE-THF_Plas + GLY_Plas <=> THF_Plas + SER_Plas
253. GLYOX_Mito_tx: GLYOX_Cyto <=> GLYOX_Mito
254. GLYOX_Pero_tx: GLYOX_Cyto <=> GLYOX_Pero
255. GLYOX_Plas_tx: GLYOX_Cyto <=> GLYOX_Plas
256. GLYRIBONUCSYN-RXN_Cyto: ATP_Cyto + GLY_Cyto + 5-P-BETA-D-RIBOSYL-AMINE_Cyto => Pi_Cyto + 5-PHOSPHO-RIBOSYL-GLYCINEAMIDE_Cyto + PROTON_Cyto + ADP_Cyto
257. GLY_bm_tx: x_GLY <=> GLY_Cyto
258. GMP-SYN-GLUT-RXN_Cyto: ATP_Cyto + XANTHOSINE-5-PHOSPHATE_Cyto + WATER + GLN_Cyto => GLT_Cyto + AMP_Cyto + 2 PROTON_Cyto + GMP_Cyto + PPI_Cyto
259. GMP_bm_tx: x_GMP <=> GMP_Cyto
260. GPH-RXN_Plas: WATER + CPD-67_Plas => GLYCOLLATE_Plas + Pi_Plas
261. GPPSYN-RXN_Plas: DELTA3-ISOPENTENYL-PP_Plas + CPD-4211_Plas <=> PPI_Plas + GERANYL-PP_Plas
262. GSAAMINOTRANS-RXN_Plas: GLUTAMATE-1-SEMIALDEHYDE_Plas => 5-AMINO-LEVULINATE_Plas
263. GTP-CYCLOHYDRO-I-RXN_Cyto: WATER + GTP_Cyto => FORMATE_Cyto + PROTON_Cyto + DIHYDRONEOPTERIN-P3_Cyto
264. GTP-CYCLOHYDRO-II-RXN_Cyto: 3 WATER + GTP_Cyto => DIAMINO-OH-PHOSPHORIBOSYLAMINO-PYR_Cyto + 2 PROTON_Cyto + FORMATE_Cyto + PPI_Cyto
265. GTP_bm_tx: x_GTP <=> GTP_Cyto
266. GUANYL-KIN-RXN_Cyto: GMP_Cyto + ATP_Cyto => GDP_Cyto + ADP_Cyto
267. H2NEOPTERINALDOL-RXN_Cyto: DIHYDRO-NEO-PTERIN_Cyto <=> GLYCOLALDEHYDE_Cyto + AMINO-OH-HYDROXYMETHYL-DIHYDROPTERIDINE_Cyto
268. H2NEOPTERINP3PYROPHOSPHOHYDRO-RXN_Cyto: WATER + DIHYDRONEOPTERIN-P3_Cyto => PROTON_Cyto + DIHYDRONEOPTERIN-P_Cyto + PPI_Cyto
269. H2PTERIDINEPYROPHOSPHOKIN-RXN_Cyto: AMINO-OH-HYDROXYMETHYL-DIHYDROPTERIDINE_Cyto + ATP_Cyto => DIHYDROPTERIN-CH2OH-PP_Cyto + PROTON_Cyto + AMP_Cyto
270. H2PTEROATESYNTH-RXN_Cyto: P-AMINO-BENZOATE_Cyto + DIHYDROPTERIN-CH2OH-PP_Cyto => 7-8-DIHYDROPTEROATE_Cyto + PPI_Cyto
271. HCO3_Cyto_tx: x_HCO3 <=> HCO3_Cyto
272. HCO3_Mito_tx: HCO3_Cyto <=> HCO3_Mito
273. HCO3_Pero_tx: HCO3_Cyto <=> HCO3_Pero
274. HCO3_Plas_tx: HCO3_Cyto <=> HCO3_Plas
275. HISTALDEHYD-RXN_Cyto: HISTIDINAL_Cyto + WATER + NAD_Cyto => HIS_Cyto + 2 PROTON_Cyto + NADH_Cyto
276. HISTAMINOTRANS-RXN_Cyto: IMIDAZOLE-ACETOL-P_Cyto + GLT_Cyto => 2-KETOGLUTARATE_Cyto + L-HISTIDINOL-P_Cyto
277. HISTCYCLOHYD-RXN_Cyto: WATER + PHOSPHORIBOSYL-AMP_Cyto => PHOSPHORIBOSYL-FORMIMINO-AICAR-P_Cyto
278. HISTIDPHOS-RXN_Cyto: WATER + L-HISTIDINOL-P_Cyto => Pi_Cyto + HISTIDINOL_Cyto
279. HISTOLDEHYD-RXN_Cyto: NAD_Cyto + HISTIDINOL_Cyto => NADH_Cyto + PROTON_Cyto + HISTIDINAL_Cyto
280. HISTPRATPHYD-RXN_Cyto: WATER + PHOSPHORIBOSYL-ATP_Cyto => PHOSPHORIBOSYL-AMP_Cyto + 2 PROTON_Cyto + PPI_Cyto
281. HIS_bm_tx: x_HIS <=> HIS_Cyto
282. HOMOCYSMET-RXN_Cyto: HOMO-CYS_Cyto + CPD-1302_Cyto <=> MET_Cyto + CPD-1301_Cyto
283. HOMOCYSMETB12-RXN_Cyto: 5-METHYL-THF_Cyto + HOMO-CYS_Cyto => MET_Cyto + THF_Cyto
284. HOMOSERDEHYDROG-RXN-(NAD)_Cyto: L-ASPARTATE-SEMIALDEHYDE_Cyto + NADH_Cyto + PROTON_Cyto => NAD_Cyto + HOMO-SER_Cyto
285. HOMOSERDEHYDROG-RXN-(NADP)_Cyto: L-ASPARTATE-SEMIALDEHYDE_Cyto + NADPH_Cyto + PROTON_Cyto => NADP_Cyto + HOMO-SER_Cyto
286. HOMOSERDEHYDROG-RXN-(NADP)_Plas: PROTON_Plas + NADPH_Plas + L-ASPARTATE-SEMIALDEHYDE_Plas => HOMO-SER_Plas + NADP_Plas
287. HOMOSERINE-O-ACETYLTRANSFERASE-RXN_Cyto: HOMO-SER_Cyto + ACETYL-COA_Cyto <=> CO-A_Cyto + CPD-667_Cyto
288. HOMOSERKIN-RXN_Cyto: HOMO-SER_Cyto + ATP_Cyto => PROTON_Cyto + ADP_Cyto + O-PHOSPHO-L-HOMOSERINE_Cyto
289. HS_Cyto_tx: HS_Cyto => x_HS
290. HS_Plas_tx: HS_Cyto <=> HS_Plas
291. HYDROGEN-PEROXIDE_Pero_tx: HYDROGEN-PEROXIDE_Cyto <=> HYDROGEN-PEROXIDE_Pero
292. HYDROGEN-PEROXIDE_Plas_tx: HYDROGEN-PEROXIDE_Cyto <=> HYDROGEN-PEROXIDE_Plas
293. HYDROXYMETHYLGLUTARYL-COA-SYNTHASE-RXN_Plas: ACETOACETYL-COA_Plas + ACETYL-COA_Plas + WATER <=> PROTON_Plas + CO-A_Plas + 3-HYDROXY-3-METHYL-GLUTARYL-COA_Plas
294. IGPSYN-RXN_Cyto: PROTON_Cyto + CARBOXYPHENYLAMINO-DEOXYRIBULOSE-P_Cyto => WATER + CARBON-DIOXIDE_Cyto + INDOLE-3-GLYCEROL-P_Cyto
295. ILE_Plas_tx: ILE_Cyto <=> ILE_Plas
296. ILE_bm_tx: x_ILE <=> ILE_Cyto
297. IMIDPHOSDEHYD-RXN_Cyto: D-ERYTHRO-IMIDAZOLE-GLYCEROL-P_Cyto => WATER + IMIDAZOLE-ACETOL-P_Cyto
298. IMP-DEHYDROG-RXN_Cyto: WATER + IMP_Cyto + NAD_Cyto <=> PROTON_Cyto + XANTHOSINE-5-PHOSPHATE_Cyto + NADH_Cyto
299. IMPCYCLOHYDROLASE-RXN_Cyto: WATER + IMP_Cyto <=> PHOSPHORIBOSYL-FORMAMIDO-CARBOXAMIDE_Cyto
300. INORGPYROPHOSPHAT-RXN_Cyto: WATER + PPI_Cyto => 2 Pi_Cyto + PROTON_Cyto
301. INORGPYROPHOSPHAT-RXN_Plas: PPI_Plas + WATER => PROTON_Plas + 2 Pi_Plas
302. IPPISOM-RXN_Plas: DELTA3-ISOPENTENYL-PP_Plas <=> CPD-4211_Plas
303. ISOCIT-CLEAV-RXN_Pero: THREO-DS-ISO-CITRATE_Pero <=> SUC_Pero + GLYOX_Pero
304. ISOCITDEH-RXN-(NAD)_Mito: THREO-DS-ISO-CITRATE_Mito + NAD_Mito => CARBON-DIOXIDE_Mito + NADH_Mito + 2-KETOGLUTARATE_Mito
305. ISOCIT_Mito_tx: THREO-DS-ISO-CITRATE_Cyto <=> THREO-DS-ISO-CITRATE_Mito
306. ISOCIT_Pero_tx: THREO-DS-ISO-CITRATE_Cyto <=> THREO-DS-ISO-CITRATE_Pero
307. ISPH2-RXN-(NADP)_Plas: PROTON_Plas + NADPH_Plas + HYDROXY-METHYL-BUTENYL-DIP_Plas <=> DELTA3-ISOPENTENYL-PP_Plas + WATER + NADP_Plas
308. KDPGALDOL-RXN_Mito: 2-KETO-3-DEOXY-6-P-GLUCONATE_Mito => PYRUVATE_Mito + GAP_Mito

This is Villanova2017 - Mixotrophic metabolism in the model diatom Phaeodactylum tricornutum (BioModels MODEL2102080001).



Genome-scale metabolic model of Phaeodactylum tricornutum
Publication: Investigating mixotrophic metabolism in the model diatom Phaeodactylum tricornutum | Valeria Villanova, Antonio Emidio Fortunato, Dipali Singh, Davide Dal Bo, Melissa Conte, Toshihiro Obata, Juliette Jouhet, Alisdair R. Fernie, Eric Marechal, Angela Falciatore, Julien Pagliardini, Adeline Le Monnier, Mark Poolman, Gilles Curien, Dimitris Petroutsos, Giovanni Finazzi | Philosophical Transactions of the Royal Society B: Biological Sciences , 7/ 2017 , Volume 372 , Issue 1728 , pages: 20160404 , DOI: 10.1098/rstb.2016.0404 (part 2 of 3)